Compound: Sesamose
KEGG compound C08248
Also called: alpha-D-Galactosyl-(1-6)-alpha-D-galactosyl-(1-6)-beta-D-fructosyl-(2-1)-alpha-D-glucoside

Properties:
* Formula: C24H42O21
* Exact mass: 666.2219
* Mol weight: 666.58

Cross-references:
* CAS: 58985-23-2
* PubChem: 10447
* KNApSAcK: C00001148
* NIKKAJI: J2.444.575E
